Protoheme biosynthesis in Cutibacterium acnes (strain DSM 16379 / KPA171202) (Propionibacterium acnes)

Class: Porphyrin-containing compound metabolism

Member: Coproporphyrin-dependent heme b biosynthesis bifunctional protein, gene PPA0308, UniProt P0DTW0, EC 4.99.1.9, 1.3.98.5
  coproporphyrin III + Fe(2+) => Fe-coproporphyrin III + 2 H(+) [RHEA:49572]
  Fe-coproporphyrin III + 2 H2O2 + 2 H(+) => heme b + 2 CO2 + 4 H2O [RHEA:56516]
  Fe-coproporphyrin III + H2O2 + H(+) => harderoheme III + CO2 + 2 H2O [RHEA:57940]
  harderoheme III + H2O2 + H(+) => heme b + CO2 + 2 H2O [RHEA:57944]
  Cofactors: Fe-coproporphyrin III
  Evidence for the pathway: experimental (PMID:20543190, PMID:25646457)
